trans-3-C18-CoA (cpd16846) in ModelSEED biochemistry

Formed in:
- NADPH + H+ + trans-2-C181-CoA <=> NADP + trans-3-C18-CoA (rxn13088)
Consumed in:
- trans-3-C18-CoA <=> trans-2-C18-CoA (rxn12886)